Organism: Homo sapiens

Complexes listed under this subunit:
- [this subunit] x2 [PDB; PDB:4bx8]

Subunit: VPS33A